MNXR110501: R06745

Reaction: cocaine = (E)-cinnamate
Not balanced or not checked.
Compounds:
- cocaine (MNXM1104184; chebi:60056), C17H22NO4, charge 1, SMILES COC(=O)[C@H]1[C@@H](OC(=O)C2=CC=CC=C2)C[C@@H]2CC[C@H]1[NH+]2C
- (E)-cinnamate (MNXM1371727; chebi:15669), C9H7O2, charge -1, SMILES O=C([O-])/C=C/C1=CC=CC=C1

The same reaction in each source database:
- KEGG R06745: trans-Cinnamate <=> Cocaine
- ModelSEED rxn04576 (R06745): (E)-Cinnamate = Cocaine
